SynGO synapse annotation of Ntm
GO-CAM causal activity model. Organism: Rattus norvegicus.
Rationale: Figure 4a,b. immunogold labeling of neurotrimin at immature synaptic sites throughout synaptogenesis, increasing from P8-P14 and decreasing towards adulthood, where it is observed less in presynapses and most prominent at postsynaptic spines (Fig. 6a). "During granule cell migration and mossy fiber synaptogenesis, Ntm-immunoreactivity was most intense on granule cell surfaces (Fig. 5A and B) as well as between granule cell dendrites and mossy fiber terminals (Fig. 5A and C). With decreased immunoreactivity on granule cell somata and dendrites after P21, arrays of synaptic junctions appeared prominently around mossy fiber terminals as several synaptic contacts between mossy fibers and granule cell dendrites (Fig. 6F)." Annotated as "anchored component of ... membrane" based on GPI anchor. Source: "All members of this subfamily contain three Ig-like domains that share a high degree of homology and are anchored to the plasma membrane by a glycosylphosphatidylinositol moiety" (GPI anchor) (PMID:12373100).. Experimental description: "Two to four pups (Sprague-Dawley, Taconic, NY) were analyzed for each age group from postnatal days 0, 3, 6, 9, 12, 15, 18, 21 and 3 months." antibody; authors refer to the monoclonal antibody from (Gil et al., 2002, PMID:11984841), where they describe the generation of this antibody.
Gene products: Ntm

Annotated activities:
1. activity of Ntm [electron microscopy, immunodetection assay: PMID 12373100]
   occurs in: presynaptic active zone membrane (part of hippocampal mossy fiber to CA3 synapse) [PMID 12373100]

2. activity of Ntm [electron microscopy, immunodetection assay: PMID 12373100]
   occurs in: presynaptic active zone membrane (part of cerebellum) [PMID 12373100]